The p53 signaling pathway negatively regulates tumorigenesis and bone development
Skeletons in the p53 tumor suppressor closet: genetic evidence that p53 blocks bone differentiation and development. Gerard P. Zambetti, et al. J Cell Biol. 2006 Mar 13;172(6):795-797. PMC2063722, Figure 1

The p53 signaling pathway negatively regulates tumorigenesis and bone development. Wild-type p53 inhibits osteoblast differentiation through the repression of Osterix and Runx2. Mdm2, which is a negative regulator of p53, can override this response and promote osteoblast differentiation and bone development. Osteoblasts lacking p53 have an enhanced ability to promote osteoclast differentiation and activity. Enhanced osteoclast differentiation is associated with elevated levels of MCSF produced by the p53 −/− osteoblasts.

Candidate Homo sapiens genes, from OCR of the figure and alias matching: TP53, MDM2, SP7, RUNX2, FBN1, CSF1
